Organism: Bacillus subtilis (strain 168)
Category: Metabolite Pathway / Signaling

Description:
The regulation of ytrABCDEF Operon. The operon is inhibited by ytrA (HTH-type transcriptional repressor) and activated indirectly by Ramoplanin. Ramoplanin indirectly inhibits ytrA by altering or damaging the peptidoglycan production. When there is peptidoglycan disruption, ytrA releases the promoter allowing crp to transcribe the operon. The operon has 6 products: ytrA, ytrB (ABC transporter ATP-binding protein), ytrC (Probable ABC transporter permease), ytrD (Probable ABC transporter permease), ytrE (ABC transporter ATP-binding protein) and ytrF (ABC transporter permease). All the products (not ytrA) form a transporter which is important for acetoin utilization.

Genes in the diagram:
ytrA, crp, ytrB, ytrC, ytrD, ytrE, ytrF

Compounds and other labels in the diagram:
Promoter; terminator

References:
PMID 21856850, PMID 33897624, PMID 10986249, PMID 6280141, PMID 6280140, PMID 9278503

Pathway: Ramoplanin resistance: ytrA, ytrB, ytrC, ytrD, ytrE, ytrF (SMP0565235)